Organism: Mus musculus

Ligands in cell-cell communication lists:
Adm (Pro-adrenomedullin): listed by OmniPath ligrecextra; stimulation; PMID 16111673, 34789875, 15823563
Cort (Cortistatin): listed by OmniPath ligrecextra; stimulation; PMID 34789875, 34789874, 12915402, 16111673
Penk (Proenkephalin-A): listed by OmniPath ligrecextra; stimulation; PMID 15163697, 11850634, 23396314, 37591889

Receptor: A0A140T8U8